Masoprocol
Sus scrofa, Comparative Toxicogenomics Database, MeSH D009637

Interactions in context:
- Masoprocol inhibits the reaction [Ritonavir results in decreased expression of NOS3 mRNA] (PMID 22037733)
- Masoprocol inhibits the reaction [Ritonavir results in decreased expression of NOS3 protein] (PMID 22037733)
